Organism: Pseudomonas aeruginosa PAO1
Location: Outer Membrane
General function: siderophore transport, transport
Specific function: iron ion binding, siderophore transmembrane transporter activity, receptor activity, transporter activity

Protein: hypothetical protein (PA0434)